Organism: Mus musculus

Ligands in cell-cell communication lists:
Cthrc1 (Collagen triple helix repeat-containing protein 1): listed by Baccin 2020, Cain 2020, CellTalkDB, ConnectomeDB2025, LIANA mouse consensus, OmniPath ligrecextra, Skelly 2018; inferred from the human pair; secreted ligand; curators' verdict: not expressed; PMID 18606138
Myoc (Myocilin): listed by Baccin 2020, Cain 2020, ConnectomeDB2025, LIANA mouse consensus, OmniPath ligrecextra, Skelly 2018; inferred from the human pair; ecm ligand; curators' verdict: not expressed; PMID 19188438
Wnt1 (Proto-oncogene Wnt-1): listed by Baccin 2020, Cain 2020, ConnectomeDB2025, NicheNet v1, OmniPath ligrecextra, Skelly 2018; stimulation; Cytokine; secreted ligand; curators' verdict: not expressed; PMID 16116452, 14642436, 15578921
Wnt5a (Protein Wnt-5a): listed by CellChatDB v2, CellTalkDB, ConnectomeDB2025, LIANA mouse consensus, NicheNet v1, OmniPath ligrecextra; ncWNT signalling; secreted signaling; KEGG: mmu04310; inferred from the human pair; predicted; stimulation; PMID 24032637, 39174501, 21903638, 17804197, 15578921, 16273260
Wnt11 (Protein Wnt-11): listed by CellChatDB v2, LIANA mouse consensus, NicheNet v1, OmniPath ligrecextra; ncWNT signalling; secreted signaling; KEGG: mmu04310; predicted; stimulation; PMID 15578921, 16273260
Wnt3a (Protein Wnt-3a): listed by CellTalkDB, ConnectomeDB2025, NicheNet v1; inferred from the human pair; predicted; PMID 24991956, 18212053
Wnt2 (Protein Wnt-2): listed by CellTalkDB, NicheNet v1; predicted; PMID 24032637, 19038973
Wnt3 (Proto-oncogene Wnt-3): listed by CellTalkDB, NicheNet v1; predicted; PMID 18212053
Wnt5b (Protein Wnt-5b): listed by CellChatDB v2, OmniPath ligrecextra; ncWNT signalling; secreted signaling; KEGG: mmu04310; stimulation; PMID 15578921, 16273260
Wnt7a (Protein Wnt-7a): listed by CellTalkDB, NicheNet v1; predicted; PMID 26939553
Wnt7b (Protein Wnt-7b): listed by CellTalkDB, NicheNet v1; predicted; PMID 26939553
Ror1 (Inactive tyrosine-protein kinase transmembrane receptor ROR1): listed by OmniPath ligrecextra; stimulation
Ror2 (Tyrosine-protein kinase transmembrane receptor ROR2): listed by OmniPath ligrecextra; stimulation
Ryk (Inactive tyrosine-protein kinase RYK): listed by OmniPath ligrecextra; stimulation
Tsku (Tsukushi): listed by ConnectomeDB2025; PMID 33790026
Wnt10a (Protein Wnt-10a): listed by NicheNet v1; predicted
Wnt10b (Protein Wnt-10b): listed by NicheNet v1; predicted
Wnt2b (Protein Wnt-2b): listed by ConnectomeDB2025; inferred from the human pair; PMID 39229119
Wnt4 (Protein Wnt-4): listed by NicheNet v1; predicted
Wnt8a (Protein Wnt-8a): listed by NicheNet v1; predicted
Wnt8b (Protein Wnt-8b): listed by NicheNet v1; predicted
Wnt9a (Protein Wnt-9a): listed by NicheNet v1; predicted
Wnt9b (Protein Wnt-9b): listed by NicheNet v1; predicted

Receptor: Fzd3
Protein name: Frizzled-3